Establishment of blood-brain barrier enabled by spock1 Drer
GO-CAM causal activity model. Organism: Danio rerio.

Activities:
1. establishment of blood-brain barrier, enabled by spock1 [PMID 37437574]
   occurs in: forebrain [PMID 37437574]; midbrain [PMID 37437574]

Gene products: spock1